Chorismate biosynthesis in Nitratidesulfovibrio vulgaris (strain ATCC 29579 / DSM 644 / CCUG 34227 / NCIMB 8303 / VKM B-1760 / Hildenborough) (Desulfovibrio vulgaris)

Class: Metabolic intermediate biosynthesis

Sub-pathway: chorismate from D-erythrose 4-phosphate and phosphoenolpyruvate
Step 5 of 7: Shikimate kinase, gene aroK (DVU_0892), UniProt Q72DN7, EC 2.7.1.71
  shikimate + ATP = 3-phosphoshikimate + ADP + H(+) [RHEA:13121]
  Location: Cytoplasm
  Evidence for the pathway: by sequence model
Step 7 of 7: Chorismate synthase, gene aroC (DVU_0894), UniProt Q72DN5, EC 4.2.3.5
  5-O-(1-carboxyvinyl)-3-phosphoshikimate = chorismate + phosphate [RHEA:21020]
  Cofactors: FMNH2
  Function: Catalyzes the anti-1,4-elimination of the C-3 phosphate and the C-6 proR hydrogen from 5-enolpyruvylshikimate-3-phosphate (EPSP) to yield chorismate, which is the branch point compound that serves as the starting substrate for the three terminal pathways of aromatic amino acid biosynthesis. This reaction introduces a second double bond into the aromatic ring system.
  Evidence for the pathway: by sequence model
